Reaction: Octacosanoyl-CoA (MNXM1093484) [side 1] = Octacosanoyl-CoA (MNXM1093484) [side 2]
Mass and charge balanced. Transport between compartments.
Compounds:
- Octacosanoyl-CoA (MNXM1093484; biggM:octscoa)

The same reaction in each source database:
- BiGG: Octacosanoyl-CoA [model boundary] = Octacosanoyl-CoA [extracellular]
- BiGG: Octacosanoyl-CoA [cytosol] = Octacosanoyl-CoA [extracellular]

Names: Octscoa exchange; OCTSCOA IN

Source identifiers: BiGG EX_octscoa_e, BiGG OCTSCOAt
MetaNetX MNXR156951
